Organism: Burkholderia mallei (strain NCTC 10229)

Sub-pathway: ADP-L-glycero-beta-D-manno-heptose from D-glycero-beta-D-manno-heptose 7-phosphate
Step 4 of 4: ADP-L-glycero-D-manno-heptose-6-epimerase, gene hldD (BMA10229_A0940), UniProt A2S4R1, EC 5.1.3.20
  ADP-D-glycero-beta-D-manno-heptose = ADP-L-glycero-beta-D-manno-heptose [RHEA:17577]
  Cofactors: NADP(+)
  Evidence for the pathway: by sequence model

Pathway: ADP-L-glycero-beta-D-manno-heptose biosynthesis (nucleotide-sugar biosynthesis) in Burkholderia mallei (strain NCTC 10229).
